Gluconeogenesis in Rhodobacter capsulatus (strain ATCC BAA-309 / NBRC 16581 / SB1003)

Class: Carbohydrate biosynthesis

Member: Fructose-1,6-bisphosphatase class 1, gene fbp (RCAP_rcc01834), UniProt O34011, EC 3.1.3.11
  beta-D-fructose 1,6-bisphosphate + H2O = beta-D-fructose 6-phosphate + phosphate [RHEA:11064]
  Cofactors: Mg(2+)
  Location: Cytoplasm
  Evidence for the pathway: by sequence model
